# dipropyl-5-CT
Type: synthetic organic

Targets:
1. 5-HT1B receptor [HTR1B] (agonist, full agonist; pKi 7.4; human; PMID 1565658)
2. 5-HT1D receptor [HTR1D] (agonist, full agonist; pIC50 7.9; human; PMID 1565658)
3. 5-HT1F receptor [HTR1F] (agonist, full agonist; pKi 5.8; human; PMID 8380639)
4. 5-HT7 receptor [HTR7] (agonist, full agonist; pKi 8.2-8.4; human; PMID 9298538)